Caption: Intermolecular interactions in the cytokinin signaling pathway. CK, cytokinin; Ade, adenine; R, ribose; P, phosphate; D, conserved aspartate; H, conserved histidine; DI, dimerization interface domain of the sensor module; PAS and PAS-like are subdomains of the CHASE domain of the sensor module; TM1 and TM2, transmembrane domains; HisKA (DHpD), histidine kinase A domain (dimerization and histidine phosphotransfer domain); HATPase (CAD), adenosine triphosphatase domain (catalytic and ATP-binding domain); REC-like, receiver-like domain; REC, receiver domain; HPt, histidine-containing phosphotransfer protein (phosphotransmitter); RR-B, type B response regulator (transcription factor). Protein–protein interactions (PPI) are indicated by a red dotted line.
Paper: Modeling of Protein–Protein Interactions in Cytokinin Signal Transduction. Dmitry V. Arkhipov, et al. Int J Mol Sci. 2019 May;20(9):2096. PMC6539988, F1
Pathway figure: Intermolecular interactions in the cytokinin signaling pathway
